Curated chemical-gene interactions, Comparative Toxicogenomics Database
Organism: Sus scrofa

Effects on cell and tissue processes:
- [deoxynivalenol affects regulation of metabolic process] which results in decreased abundance of the compound, in Serum (PMID 35307453)

Compound: 3-methylglutarylcarnitine (MeSH C048290)
